MNXR184525: reaction in the MetaNetX namespace

Reaction: 2-phenylacetonitrile oxide (MNXM1106696) + Flavin (MNXM729101) + H2O (WATER) = N-benzylformamide (MNXM3065) + Reduced flavin (MNXM728242) + O2 (MNXM735438)
Not balanced or not checked.
Compounds:
- 2-phenylacetonitrile oxide (MNXM1106696; seedM:cpd23383), C8H9NO2, charge 0, SMILES O=[N+]([O-])CCC1=CC=CC=C1
- Flavin (MNXM729101; seedM:cpd11630), C12H9N4O2*, charge 0, SMILES [*]N1C2=CC(C)=C(C)C=C2N=C2C(=O)NC(=O)N=C21
- H2O (WATER; mnx:WATER), H2O, charge 0, SMILES [H]O[H]
- N-benzylformamide (MNXM3065; chebi:41117), C8H9NO, charge 0, SMILES O=CNCC1=CC=CC=C1
- Reduced flavin (MNXM728242; seedM:cpd21035), C12H11N4O2*, charge 0, SMILES [*]N1C2=CC(C)=C(C)C=C2NC2C(=O)NC(=O)N=C21
- O2 (MNXM735438; chebi:15379), O2, charge 0, SMILES O=O

The same reaction in each source database:
- ModelSEED rxn42286: O2 + N-Benzylformamide + Reduced flavin = H2O + 2 H+ + Flavin + 2-phenylacetonitrile oxide
